a (3R)-3-hydroxy-11-methyldodecanoyl-[acp] (cpd48464) in ModelSEED biochemistry

formula C27H50N3O10PR2S, charge 0; SMILES *[NH2+][C@@H](COP(=O)([O-])OCC(C)(C)[C@@H](O)C(=O)NCCC(=O)NCCSC(=O)C[C@H](O)CCCCCCCC(C)C)C(*)=O

MetaCyc 3-Hydroxy-11-Methyldodecanoyl-ACPs

Consumed in:
- a (3R)-3-hydroxy-11-methyldodecanoyl-[acp] <=> H2O + a (2E)-11-methyldodec-2-enoyl-[acp] (rxn57566)
- NADP + a (3R)-3-hydroxy-11-methyldodecanoyl-[acp] <=> NADPH + H+ + a 11-methyl-3-oxododecanoyl-[acp] (rxn58180)